A KEGG ortholog group

[Pathways]
- Proteasome (map03050)

[Functional classification]
- KEGG Orthology (KO) > Brite Hierarchies > Protein families: genetic information processing > Proteasome
- Proteasome > Prokaryotic proteasome > Archaeal regulatory particles

This ortholog is proteasome regulatory subunit.
KEGG ortholog K03420
Symbol: psmR

[Cross-references]
- COG: COG1222

[References]
- Zwickl P et al. An archaebacterial ATPase, homologous to ATPases in the eukaryotic 26 S proteasome, activates protein breakdown by 20 S proteasomes. J Biol Chem 274:26008-14 (1999) doi:10.1074/jbc.274.37.26008
